ABI3 (Homo sapiens): relations recorded in Comparative Toxicogenomics Database
This database curates links between chemicals and genes. Its gene-to-gene pairs are inferred by rule, often only because both genes are linked to the same chemical, so the cited papers may not show a direct effect.

ABI3 has its expression controlled by INS [PMID 28628672].
ABI3 has its state changed by CXCL8 [PMID 25435355, 28238931]; HSPA1A [PMID 25435355, 31730894].
ABI3 is affected by 3-isobutyl-1-methyl-7H-xanthine [PMID 28628672]; Aflatoxin B2 alpha [PMID 30157460]; CGP 52608 [PMID 28238834]; S-(1,2-dichlorovinyl)-L-cysteine [PMID 35811015]; aristolochic acid A [PMID 33212167]; benzo[a]pyrene [PMID 25435355, 26314263, 27901495]; bisphenol F [PMID 28628672]; cisplatin [PMID 27594783]; cobalt dichloride [PMID 19320972, 26314263]; dexamethasone [PMID 28628672]; indometacin [PMID 28628672]; lipopolysaccharide [PMID 35811015]; methylmercury(1+) [PMID 26314263]; nickel atom [PMID 23195993]; ochratoxin A [PMID 26314263]; rifampicin [PMID 24552687].
ABI3 is in a complex with RORA.